Subunit: WAS
Organism: Homo sapiens

Complexes listed under this subunit:
1. DOCK8-WIP-WASp complex: WIPF1, WAS, DOCK8 [CORUM; PMID 27599296]
2. Abi1-Wasl complex: WASL, WAS, ABI1, ABI2 [Compleat; PMID 16155590]
3. CRKL-WIPF1-WAS complex: WIPF1, WAS, CRKL [CORUM, Compleat; PMID 12504004]
4. HT_DM_Cluster552: WIPF3, WASL, WIPF1, WAS, WIPF2 [Compleat; PMID 22036573]
5. ZAP70-CRKL-WIPF1-WAS complex: WIPF1, WAS, ZAP70, CRKL [CORUM, Compleat; PMID 12504004]
6. WIP-WASp-actin-myosin-IIa complex: WIPF1, MYL12A, MYH9, WAS, MYL6, ACTA2 [CORUM, Compleat; PMID 16606694]